Methdilazine H1-Antihistamine Action
Source: PathBank, through Pathway Commons. Organism: Homo sapiens.
These relations were computed from reaction records, so a cited paper may support only one of the underlying steps.

Relations between its molecules:
- histamine affects HRH1 [PMID 2419744, 11238657, 12147327, 16354729, 18360087, 23333628].
- 1-phosphatidyl-1D-myo-inositol 4,5-bisphosphate is consumed under control of PLCB1 [PMID 11672421, 11752597, 15219998, 15343367, 17376402].
- 1-phosphatidyl-1D-myo-inositol 4,5-bisphosphate is used to produce 1D-myo-inositol 1,4,5-trisphosphate [PMID 7486687, 10579907, 11399424, 11672421, 11752597, 13678960 and 5 more]; 1,2-diacyl-sn-glycerol.
- PLCB1 controls production of 1D-myo-inositol 1,4,5-trisphosphate [PMID 1319997, 1328213, 1708307, 2558572, 3144974, 7683662 and 35 more]; 1,2-diacyl-sn-glycerol [PMID 1333955, 1374290, 1376928, 1599430, 1644792, 1705565 and 20 more].
- ITPR1 controls transport of the chemical calcium(2+) [PMID 1693919, 11413485, 12471263, 15545263, 16920709, 17429043 and 5 more].
- Found in complexes with one another: GNAQ, GNB1, GNG2, HRH1 [PMID 7972043, 9238069, 10518015, 15004227, 15782186, 16099817 and 3 more].
- GNAQ interacts with PLCB1 [PMID 11753430, 12193606, 16754659].
- NFKB1 interacts with PRKCB.

Genes (8): GNAQ, GNB1, GNG2, HRH1, ITPR1, NFKB1, PLCB1, PRKCB
Small molecules (5): 1,2-diacyl-sn-glycerol; 1-phosphatidyl-1D-myo-inositol 4,5-bisphosphate; 1D-myo-inositol 1,4,5-trisphosphate; calcium(2+); histamine